N4-acetyl-N4-hydroxy-1-aminopropane (cpd22611) in ModelSEED biochemistry

formula C5H13N2O2, charge 1, mass 132.0; SMILES CC(=O)N(O)CCC[NH3+]; InChIKey GESGFMPICZBILN-UHFFFAOYSA-O

Synonyms: N-(3-aminopropyl)-N-hydroxyacetamide

MetaCyc CPD-1023

Formed in:
- Acetyl-CoA + N4-hydroxy-1-aminopropane <=> CoA + N4-acetyl-N4-hydroxy-1-aminopropane (rxn24204, EC 2.3.1.M54)
Consumed in:
- Citrate + 2 N4-acetyl-N4-hydroxy-1-aminopropane <=> 2 H2O + rhizobactin 1021 core (rxn24205)
- ATP + Citrate + N4-acetyl-N4-hydroxy-1-aminopropane <=> PPi + AMP + H+ + (citryl)-N-(3-aminopropyl)-N-hydroxyacetamide (rxn41215)
- ATP + N4-acetyl-N4-hydroxy-1-aminopropane + (citryl)-N-(3-aminopropyl)-N-hydroxyacetamide <=> PPi + AMP + H+ + rhizobactin 1021 core (rxn44948)